MNXR159815: reaction in the MetaNetX namespace

Reaction: (3R)-3-hydroxyoctanoyl-[acp] (MNXM1093089) + NAD(+) (MNXM8) = 3-oxo-octanoyl-[acp] (MNXM1093496) + NADH (MNXM10)
Not balanced or not checked.
Compounds:
- (3R)-3-hydroxyoctanoyl-[acp] (MNXM1093089; biggM:h3octacp)
- NAD(+) (MNXM8; chebi:57540), C21H26N7O14P2, charge -1, SMILES NC(=O)C1=CC=C[N+]([C@@H]2O[C@H](COP(=O)([O-])OP(=O)([O-])OC[C@H]3O[C@@H](N4C=NC5=C4N=CN=C5N)[C@H](O)[C@@H]3O)[C@@H](O)[C@H]2O)=C1
- 3-oxo-octanoyl-[acp] (MNXM1093496; biggM:ox3xooctacp)
- NADH (MNXM10; chebi:57945), C21H27N7O14P2, charge -2, SMILES NC(=O)C1=CN([C@@H]2O[C@H](COP(=O)([O-])OP(=O)([O-])OC[C@H]3O[C@@H](N4C=NC5=C4N=CN=C5N)[C@H](O)[C@@H]3O)[C@@H](O)[C@H]2O)C=CC1

The same reaction in each source database:
- BiGG O3H3R2: Nicotinamide adenine dinucleotide + (3R)-3-hydroxyoctanoyl-[acp] = H+ + Nicotinamide adenine dinucleotide - reduced + 3-oxo-octanoyl-[acp]
